RA and FGF Signalling Are Required in the Zebrafish Otic Vesicle to Pattern and Maintain Ventral Otic Identities
RA and FGF Signalling Are Required in the Zebrafish Otic Vesicle to Pattern and Maintain Ventral Otic Identities. Esther C. Maier, et al. PLoS Genet. 2014 Dec;10(12):e1004858. PMC4256275, F11

(A,B) At otic placode stages, FGF3 from the hindbrain patterns anterior otic regions, while RA signalling is required for the expression of tbx1 and subsequent non-neural development (based on , . (C–E) At OV stages, FGF and RA signalling pathway members contribute to maintenance of otic patterning. It is likely that both otic and pharyngeal fgf3 expression sources influence otic patterning, although our experiments have not distinguished these. In addition, expression of otx1b in the OV starts from around 18S. (F) FGF signalling is required for the expression of aldh1a3 and otx1b in the OV. (G) Cells expressing aldh1a3 in the OV itself provide a local source of RA. RA signalling acts in a negative feedback loop to restrict fgf-expressing cells anteriorly. In addition, RA signalling prevents otx1b expression from spreading into anteroventral neurogenic regions of the OV and promotes the maturation of otic neuroblasts. Abbreviations: a, anterior otic placode; hb, hindbrain.

Possible Homo sapiens genes, matched automatically to the figure's text: ALDH1A3, FGF3, TBX1
